Ligand: L-Serine
Organism: Homo sapiens

Receptors in cell-cell communication lists:
- GPRC6A (G protein-coupled receptor family C group 6 member A): listed by MEBOCOST, MetaLinksDB; metabolite receptor; metabolite activation; metabolite binding; score 800
- SLC1A4 (Neutral amino acid transporter A): listed by MEBOCOST; metabolite transporter; PMID 33269112
- SLC1A5 (Neutral amino acid transporter B(0)): listed by MEBOCOST; metabolite transporter; PMID 33269112
- SLC3A2 (Amino acid transporter heavy chain SLC3A2): listed by MEBOCOST; metabolite transporter; PMID 33269112
- SLC43A1 (Large neutral amino acids transporter small subunit 3): listed by MEBOCOST; metabolite transporter
- SLC7A10 (Asc-type amino acid transporter 1): listed by MEBOCOST; metabolite transporter; PMID 33269112